Predicted human protein complexes, hu.MAP 2.0, confidence level 4 of 5 (1 is the highest)

Complex 05790: MPHOSPH6, EXOSC10, EXOSC9, EXOSC1, EXOSC7, EXOSC6, EXOSC4, EXOSC5, ZCCHC8, EXOSC8, EXOSC3, EXOSC2, DIS3L, RBM7, C1D
Complex 05795: ACADVL, LMNB2, CD109, CAPN1, APEH
Complex 05800: FBXO44, SCAF4, CDK12, CDK13, CCNK
Complex 05806: DHRS4, DHRS4L2
Complex 05807: SLC25A4, SLC25A6, SLC25A5, SLC25A3, UQCRC2, MTCH2, RPS29, VDAC3, CISD1, VDAC2, RPS9, PHB1, SSR4, PHB2, TECR, H1-6
Complex 05813: ZNF282, ZNF746, KCNJ10, ZNF398, ZNF212, ADO
Complex 05815: PPP1R1A, GRHPR, NIT2, TNN, PIR
Complex 05816: RAB3GAP2, RAB3GAP1, SIRT2, MTDH, GPAM
Complex 05818: SELENOF, CC2D2A, TTC13, TCTN1, MOGS
Complex 05821: GPBP1L1, PLCD3, TC2N
Complex 05823: PLA2G10, ZSWIM7, SWSAP1, GSTCD, TDP2
Complex 05824: FAM200C, AGTRAP, DIAPH3, CRLF3, ENPP6
Complex 05829: KLHL20, FCGR3B, FCGR3A, RIOK3, PLAUR
Complex 05835: CHRNB4, TIGD6
Complex 05838: ABHD16A, STXBP2, SCNN1D, STX11, STX3
Complex 05842: MARVELD2, STK38, CTBS
Complex 05843: MAP3K14, IKBKG, IKBKB, CHUK
Complex 05847: L3MBTL2, ITPRID2, ZNF296, FKBP15, CIZ1
Complex 05850: KBTBD8, KLHL29, WDR76, GAN
Complex 05854: S100A14, NCCRP1, TGM1
Complex 05855: HSPA14, DNAJC2, ZNF598, NFAM1, EIF2A, EDF1
Complex 05858: ACADSB, PXDN
Complex 05859: KCTD20, BTBD10, USP38, BUB3, ADAR
Complex 05860: IDH3A, IDH3G
Complex 05862: TMEM167A, IER3IP1, PMEL
Complex 05865: SF3B2, SF3B3, RBM17, DDX42, SF3B6, SF3A3, SF3A1, SF3A2, SF3B5, SF3B4, PHF5A, SF3B1, RBM5, BZW2
Complex 05868: NUDCD2, EWSR1, DDX3Y
Complex 05870: ZNF423, RSC1A1, SARM1, ZG16B
Complex 05874: EPB41L3, EPB41L2, KRT222, RUFY3, EPB41
Complex 05875: TRAPPC2B, TRAPPC14, TYSND1, JOSD2
Complex 05876: SIRT2, MTDH, SND1
Complex 05880: NUDCD3, ENC1
Complex 05883: MT-ATP8, ATP5F1C, ATP5F1E, ATP5F1D, DNAJC28, ATP5ME, ATP5PF, ATP5MF, ATP5MG, MT-CO2, ATP5PO, ATP5PD, ATP5PB
Complex 05884: C19orf47, ZC3H11A, POLDIP3, FYTTD1, DDX39B, CCDC9B, CAAP1, SARNP, THOC6, THOC3, THOC2, THOC1, THOC7, CHTOP, NCBP3, THOC5
Complex 05887: EPB41L4A, FOXK2, FOXK1, DVL3, NXN
Complex 05889: RANBP17, ESRRA, SEC62, ESRRB, GYPB
Complex 05894: RNF166, HECTD2, PARP11, LIG1
Complex 05896: IGFBP1, AJUBA, TRIP6, IGF2, WTIP
Complex 05903: IRF2BP1, ARFGAP2, POU2F1, SAMHD1, FARSA, FARSB
Complex 05907: PPP1R3C, NANOS1, EPM2A, STBD1, GYS1, GYG1, GYG2